Organism: Homo sapiens
Source: DisGeNet, disease

Members (8):
- ATL1, ATL3, DNMT1, NGF, NTRK1, RETREG1, SPTLC1, SPTLC2

Category: Hereditary Sensory Autonomic Neuropathy, Type 1